Hypothalamic GPCR Signaling Pathways in Cardiometabolic Control
Hypothalamic GPCR Signaling Pathways in Cardiometabolic Control. Yue Deng, et al. Front Physiol. 2021;12:691226. PMC8274634, F1

Schematic depicting possible divergent signaling cascades downstream of MC4R and AT1a in distinct hypothalamic nuclei that might differentially affect metabolic and cardiovascular regulations. Upon binding to its designated ligands, MC4R activates canonical Gαs-AC-cAMP-PKA-CREB pathway, leading to the transcription of genes in different hypothalamic nuclei. Additionally, the activation of non-cannonical signaling pathways involving Gαq and Gαi has also been reported for MC4R, which lead to the activation of ERK-Elk1 transcriptional axis to drive the expression of different sets of responsive genes in different hypothalamic nuclei. Differential recruitment of these divergent signaling pathways may defines ultimate physiological changes. For AT1a, although reported canonical pathway is Gαq-mediated activation of ERK, a possible non-canonical coupling to Gαi has also been supported experimentally, which, depending on the action of site, may lead to differential metabolic and cardiovascular outcomes. In addition to well-known receptor internalization for subsequent recycling or degradation, β-Arrestin-mediated activation of ERK transduction has also been reported for both MC4R and AT1a. These multilevel selectivities of GPCR signaling pathways ranging from intracellular molecular events to the brain regions of action and the effective organs could all lead to different metabolic alterations and cardiovascular changes.

Possible Homo sapiens genes, matched automatically to the figure's text: AGRP, SET, ARC, RGS2, ELK1
Possible Mus musculus genes, matched automatically to the figure's text: ac, Agrp, gs, Gs, Set, Arc, Rgs2, Elk1
